L-phenylalanine degradation in Xanthomonas campestris pv. campestris (strain 8004)

Class: Amino-acid degradation

Sub-pathway: acetoacetate and fumarate from L-phenylalanine
Step 4 of 6: Homogentisate 1,2-dioxygenase, gene hmgA (XC_0452), UniProt Q4UZI9, EC 1.13.11.5
  homogentisate + O2 = 4-maleylacetoacetate + H(+) [RHEA:15449]
  Cofactors: Fe cation
  Evidence for the pathway: by sequence model
